H2-DMb2 (MGI:MGI:95923)
Organism: Mus musculus
Type: Gene Ontology causal activity model

Annotated activities:
- H2-DMb2 acts causally upstream of or within antigen processing and presentation [direct assay: PMID 11148202]
- H2-DMb2 acts causally upstream of or within antigen processing and presentation of exogenous peptide antigen via MHC class II [direct assay: PMID 11027433]
- H2-DMb2 acts causally upstream of or within protein folding [direct assay: PMID 11148202]
- H2-DMb2 has protein binding; input H2-DMa [physical interaction: PMID 9768758]
Other statements:
- H2-DMb2 (located in endosome membrane) [direct assay: PMID 7584146]
- H2-DMb2 (located in late endosome) [direct assay: PMID 7584146]
- H2-DMb2 (located in lysosomal membrane) [direct assay: PMID 7584146]
- H2-DMb2 (located in lysosome (part of B cell)) [direct assay: PMID 11854359]
- H2-DMb2 (located in membrane) [direct assay: PMID 7584146]
- H2-DMb2 (located in multivesicular body (part of B cell)) [direct assay: PMID 11854359]